Automatic matches of the figure's words to Homo sapiens gene names (unchecked): VEGFC, MAPK9, MAPK14, VEGFB, MAPK8, MAPK3, MAPK11, MAPK12, CAMP, VEGFA, MAPK13, MAPK10, CXCL12, PGF, MAPK1, FPR2, VEGFD, EGR1, CCL2

Caption: Scheme representing the functions of ASCs after LL-37 treatment. LL-37 enhances ASC proliferation and migration via the EGR1 and MAPK pathways. Furthermore, LL-37 stimulates the secretion of growth factors such as VEGF, TB4, SDF-1, and MCP-1 in human ASCs. CM from ASCs preconditioned with LL-37 strongly promotes hair growth in vivo. LL-37 can be modulated to activate human ASCs and may provide a therapeutic approach for tissue regeneration by enforcing the functions of ASCs (e.g., expansion, migration, and paracrine actions). ASCs adipose-derived stromal/stem cells, EGR1 early growth response 1, MAPK mitogen-activated protein kinase, VEGF vascular endothelial growth factor, TB4 thymosin beta-4, SDF-1α stromal cell-derived factor-1α, MCP-1 monocyte chemoattractant protein-1, CM conditioned medium
Paper: LL-37 stimulates the functions of adipose-derived stromal/stem cells via early growth response 1 and the MAPK pathway. Yoolhee Yang, et al. Stem Cell Res Ther. 2016;7:58. PMC4837546, Fig. 5
Pathway figure: Scheme representing the functions of ASCs after LL-37 treatment
